microRNA: dme-miR-9a-5p
Species: Drosophila melanogaster
Database: miRTarBase
Content: experimentally tested microRNA to target interactions; genes are those of the organism named

Repressed targets with strong evidence (3):
- don-giovanni (don giovanni): In situ hybridization, Luciferase reporter assay, qRT-PCR; PMID 24525189
- sens (senseless): GFP reporter assay, In situ hybridization, Luciferase reporter assay, Northern blot (site GUCUAAGUCGUUGCUAUGAAGCCAAAGU, UUAAGUCUGUACAUAGUUAUCCCAAACA); PMID 17015424
- Bx (Beadex): Luciferase reporter assay, Western blot (site GCUGCAAGCGCUACCAAAGA, GCUGCAAGCGCUACCAATCA); PMID 19162004
